Pathway figure: Proposed model linking TBX2 and TBX3 to the TGFB1 signaling pathway
Paper: The Anti-proliferative Function of the TGF-β1 Signaling Pathway Involves the Repression of the Oncogenic TBX2 by Its Homologue TBX3. Jarod Li, et al. J Biol Chem. 2014 Dec 19;289(51):35633-35643. PMC4271245, F7
Automatic matches of the figure's words to Homo sapiens gene names (unchecked): SMAD2, SMAD3, SMAD4, TBX3, TBX2

Caption: Proposed model linking TBX2 and TBX3 to the TGF-β1 signaling pathway.
